IRAK4 (interleukin 1 receptor associated kinase 4)
Homo sapiens, iPTMnet

Substrates (phosphorylation sites) (4):
- NCF1 (neutrophil cytosolic factor 1): S288 (SIGNOR); S320 (SIGNOR); S345 (SIGNOR); T133 (SIGNOR); T356 (SIGNOR); PMID 17217339
- IRAK4 (interleukin 1 receptor associated kinase 4): S346 (neXtProt); T342 (neXtProt); T345 (neXtProt); S346 (SIGNOR); T342 (SIGNOR); T345 (SIGNOR); PMID 17141195, 24567333
- IRAK1 (interleukin 1 receptor associated kinase 1): S376 (HPRD); T387 (HPRD); S376 (neXtProt); T387 (neXtProt); T209 (UniProt); PMID 11960013, 12538665, 14625308
- TIRAP (TIR domain containing adaptor protein): T28 (neXtProt); PMID 20400509
